Cohesin complex, incomplete (Smc3, Sycp1, Ss18I1)
Mus musculus, CORUM

Cohesin-complex proteins ensurethat sister chomatids remain pairedduring meiosis.

Synonyms: Cohesin complex, incomplete (Smc3, Sycp1, Ss18I1)
Functions: M phase; mitotic nuclear division; chromosome segregation; DNA binding; chromosome organization; chromosome
Purification: anti bait coimmunoprecipitation
Reference: PMID 15870106

Subunits (3):
- Smc3 (structural maintenance of chromosomes 3): Structural maintenance of chromosomes protein 3
- Ss18l1 (SS18, nBAF chromatin remodeling complex subunit like 1): Calcium-responsive transactivator
- Sycp1 (synaptonemal complex protein 1): Synaptonemal complex protein 1
